L-methionine biosynthesis via de novo pathway in Ruthia magnifica subsp. Calyptogena magnifica

Class: Amino-acid biosynthesis

Sub-pathway: L-methionine from L-homocysteine (MetE route)
Step 1 of 1: 5-methyltetrahydropteroyltriglutamate--homocysteine methyltransferase, gene metE (Rmag_0985), UniProt A1AXN4, EC 2.1.1.14
  5-methyltetrahydropteroyltri-L-glutamate + L-homocysteine = tetrahydropteroyltri-L-glutamate + L-methionine [RHEA:21196]
  Cofactors: Zn(2+)
  Evidence for the pathway: by sequence model
